Pathway figure: Schematic model illustrating the biological roles of the hsa_circ_0000714/miR-370-3p/RAB17 regulatory axis in A2780/PTX paclitaxel-resistant ovarian cancer cell
Paper: Knockdown of Circular RNA Hsa_circ_0000714 Can Regulate RAB17 by Sponging miR-370-3p to Reduce Paclitaxel Resistance of Ovarian Cancer Through CDK6/RB Pathway. Min Guo, et al. Onco Targets Ther. 2020;13:13211-13224. PMC7769200, F8
Automatic matches of the figure's words to Homo sapiens gene names (unchecked): RAB17, CDK4, CDK6
